Curated chemical-gene interactions, Comparative Toxicogenomics Database
Organism: Gallus gallus

Interactions in context:
- the compound binds to and results in increased activity of HRH3 protein (PMID 12065605)

Compound: N,N-dimethylhistamine (MeSH C034014)
